Organism: Homo sapiens
Source: PanglaoDB, organ

Members (11):
IVL, NAT1, PIEZO1, SLC14A1, TRPV1, UMODL1, UPK1A, UPK1B, UPK2, UPK3A, UPK3B

Category: Urinary bladder